1,2-propanediol biosynthesis from lactate (engineered) (MetaCyc pathway)

6 reactions in ModelSEED biochemistry, ordered through shared intermediates.

1. NADP + (S)-Propane-1,2-diol <=> NADPH + H+ + L-Lactaldehyde
  Propane-1,2-diol:NAD+ 1-oxidoreductase, rxn15345; EC 1.1.1.21, 1.1.1.55; dG'0 4.6 +/- 0.9 kcal/mol (openTECR)
2. NAD + CoA + L-Lactaldehyde <=> NADH + H+ + Lactoyl-CoA
  unnamed reaction, rxn42417; dG'0 -3.0 +/- 0.5 kcal/mol (eQuilibrator)
3. Acetate + Lactoyl-CoA <=> Acetyl-CoA + L-Lactate
  R05508, rxn03798; EC 2.8.3.1; dG'0 -0.4 +/- 0.4 kcal/mol (eQuilibrator)
4. Acetyl-CoA + D-Lactate <=> Acetate + D-lactoyl-CoA
  unnamed reaction, rxn41806; EC 2.8.3.1; dG'0 -0.4 +/- 0.7 kcal/mol (eQuilibrator)
5. NAD + CoA + D-Lactaldehyde <=> NADH + H+ + D-lactoyl-CoA
  unnamed reaction, rxn42716; dG'0 -1.6 +/- 0.4 kcal/mol (eQuilibrator)
6. NADP + (R)-1,2-Propanediol <=> NADPH + H+ + D-Lactaldehyde
  Propane-1,2-diol:NAD+ 1-oxidoreductase, rxn15346; EC 1.1.1.21, 1.1.1.71; dG'0 4.6 +/- 0.9 kcal/mol (openTECR)

Classes: Fermentation to Alcohols; ; Metabolic Clusters; Generation of Precursor Metabolite and Energy